A mathematical model


Rules and equations
- d(v)/dt = vdot
- d(vdot)/dt = k * (vdot + (fion(v, gka, gkdr, gl, gna, h, i, l, m, n, nkdr, vk, vl, vna) - iapp) / cm)
- d(m)/dt = 1 / taum(v) * (minf(v) - m)
- d(h)/dt = 1 / tauh(v) * (hinf(v) - h)
- d(i)/dt = 1 / taui(v) * (iinf(v, b) - i)
- d(nkdr)/dt = 1 / taunkdr(v) * (nkdrinf(v) - nkdr)
- d(n)/dt = 1 / taun(v, d_tau) * (ninf(v, d_inf) - n)
- d(l)/dt = 1 / taul(v) * (linf(v) - l)
- c = sqrt(k * diam * 10 / (4 * ra * cm))
- t = time

Functions
- max(x, y) = {x if x > y; otherwise y}
- min(x, y) = {x if x < y; otherwise y}
- heav(x) = {0 if x < 0; 0.5 if x = 0; 1 if x > 0; otherwise 0}
- mod(x, y) = {x - y * ceiling(x / y) if x < 0 xor y < 0; otherwise x - y * floor(x / y)}
- fion(v, gka, gkdr, gl, gna, h, i, l, m, n, nkdr, vk, vl, vna) = ina(v, i, h, vna, m, gna) + ikdr(v, nkdr, vk, gkdr) + ika(v, n, vk, gka, l) + il(v, gl, vl)
- ina(v, gna, h, i, m, vna) = gna * m^3 * h * i * (v - vna)
- ikdr(v, gkdr, nkdr, vk) = gkdr * nkdr * (v - vk)
- ika(v, gka, l, n, vk) = gka * n * l * (v - vk)
- il(v, gl, vl) = gl * (v - vl)
- minf(v) = alm(v) / (alm(v) + bem(v))
- taum1(v) = 0.5 / (alm(v) + bem(v))
- taum(v) = {0.02 if taum1(v) < 0.02; otherwise taum1(v)}
- alm(v) = 0.4 * (v + 30) / (1 - exp((-(v + 30)) / 7.2))
- bem(v) = 0.124 * (v + 30) / (exp((v + 30) / 7.2) - 1)
- hinf(v) = 1 / (1 + exp((v + 50) / 4))
- tauh1(v) = 0.5 / (alh(v) + beh(v))
- tauh(v) = {0.5 if tauh1(v) < 0.5; otherwise tauh1(v)}
- alh(v) = 0.03 * (v + 45) / (1 - exp((-(v + 45)) / 1.5))
- beh(v) = 0.01 * (v + 45) / (exp((v + 45) / 1.5) - 1)
- iinf(v, b) = (1 + b * exp((v + 58) / 2)) / (1 + exp((v + 58) / 2))
- taui1(v) = 30000 * bei(v) / (1 + ali(v))
- taui(v) = {10 if taui1(v) < 10; otherwise taui1(v)}
- ali(v) = exp(0.45 * (v + 60))
- bei(v) = exp(0.09 * (v + 60))
- nkdrinf(v) = 1 / (1 + alnkdr(v))
- taunkdr1(v) = 50 * benkdr(v) / (1 + alnkdr(v))
- taunkdr(v) = {2 if taunkdr1(v) < 2; otherwise taunkdr1(v)}
- alnkdr(v) = exp((-0.11) * (v - 13))
- benkdr(v) = exp((-0.08) * (v - 13))
- ninfprox(v) = 1 / (1 + alnprox(v))
- taunprox1(v) = 4 * benprox(v) / (1 + alnprox(v))
- taunprox(v) = {0.1 if taunprox1(v) < 0.1; otherwise taunprox1(v)}
- alnprox(v) = exp((-0.038) * (1.5 + 1 / (1 + exp(v + 40) / 5)) * (v - 11))
- benprox(v) = exp((-0.038) * (0.825 + 1 / (1 + exp(v + 40) / 5)) * (v - 11))
- ninfdist(v) = 1 / (1 + alndist(v))
- taundist1(v) = 2 * bendist(v) / (1 + alndist(v))
- taundist(v) = {0.1 if taundist1(v) < 0.1; otherwise taundist1(v)}
- alndist(v) = exp((-0.038) * (1.8 + 1 / (1 + exp(v + 40) / 5)) * (v + 1))
- bendist(v) = exp((-0.038) * (0.7 + 1 / (1 + exp(v + 40) / 5)) * (v + 1))
- taun(v, d_tau) = d_tau * taunprox(v) + (1 - d_tau) * taundist(v)
- ninf(v, d_inf) = d_inf * ninfprox(v) + (1 - d_inf) * ninfdist(v)
- linf(v) = 1 / (1 + all(v))
- taul1(v) = 0.26 * (v + 50)
- taul(v) = {2 if taul1(v) < 2; otherwise taul1(v)}
- all(v) = exp(0.11 * (v + 56))

Parameters
cm (cm = 2.0) = 2; ra (ra = 150) = 150; vna (vna = 55.0) = 55; vk (vk = -90) = -90; vl (vl = -65) = -65; gna (gna = 32) = 32; gkdr (gkdr = 10) = 10; gl (gl = 0.2) = 0.2; b (b = 0.5) = 0.5; d_tau (d_tau = 0.1) = 0.1; d_inf (d_inf = 0.1) = 0.1; gka (gka = 48) = 48
diam (diam = 1.8) = 1.8; iapp (iapp = 0.925) = 0.925; k = 0; v (v = -68.1) = -68.1; vdot (vdot = 0) = 0; m (m = 0.016) = 0.016; h (h = 0.99) = 0.99; i (i = 0.95) = 0.95; nkdr (nkdr = 0.0002) = 0.0002; n (n = 0.0005) = 0.0005; l (l = 0.8) = 0.8

Initial assignments
- k = 

This is CA1dendwave.ode (SBML model, repository matthiaskoenig/sbmlutils).



XPP model
This model was converted from XPP ode format to SBML using sbmlutils-0.1.5a6.
# Traveling waves equations for model CA1 pyramidal cell apical dendrite # For simulation in XPPAUT (Bard Ermentrout) # Download: http://www.pitt.edu/~phase/ # Get the book too: Ermentrout B. Simulating, analyzing, and animating dynamical systems: SIAM, 2002.
# Corey Acker # Boston University # July 16, 2004
# Membrane equations from Migliore et al. (1999) J Comput Neurosci 7: 5-15
# Model parameters, including shooting parameter K param Cm=2.0,Ra=150 param VNa=55.0,VK=-90,VL=-65 param GNa=32,GKDR=10,GL=0.2,b=0.5 param d_tau=0.1 param d_inf=0.1 param GKA=48 param diam=1.8 param Iapp=0.925 param K=4 # bad initial guess # param K=5.010975 # actual value to be found by shooting method
# Wave Speed aux c = sqrt((K*diam*10)/(4*Ra*Cm))
# Initial conditions init V=-68.1,Vdot=0,m=0.016,h=0.99,i=0.95,nKDR=0.0002,n=0.0005,l=0.8
# Dynamic equations V'=Vdot Vdot'=K*(Vdot+(fion(V)-Iapp)/Cm) m'=1/taum(V)*(minf(V)-m) h'=1/tauh(V)*(hinf(V)-h) i'=1/taui(V)*(iinf(V)-i) nKDR'=1/taunKDR(V)*(nKDRinf(V)-nKDR) n'=1/taun(V)*(ninf(V)-n) l'=1/taul(V)*(linf(V)-l)
# All other equations fion(V)=INa(V)+IKDR(V)+IKA(V)+IL(V) INa(V)=GNa*m^3*h*i*(V-VNa) IKDR(V)=GKDR*nKDR*(V-VK) IKA(V)=GKA*n*l*(V-VK) IL(V)=GL*(V-VL)
# Rate equations # Sodium activation, m minf(V)=alm(V)/(alm(V)+bem(V)) taum1(V)=0.5/(alm(V)+bem(V)) taum(V)=if(taum1(V)<0.02)then(0.02)else(taum1(V)) alm(V)=0.4*(V+30)/(1-exp(-(V+30)/7.2)) bem(V)=0.124*(V+30)/(exp((V+30)/7.2)-1)
# Sodium inactivation, h hinf(V)=1/(1+exp((V+50)/4)) tauh1(V)=0.5/(alh(V)+beh(V)) tauh(V)=if(tauh1(V)<0.5)then(0.5)else(tauh1(V)) alh(V)=0.03*(V+45)/(1-exp(-(V+45)/1.5)) beh(V)=0.01*(V+45)/(exp((V+45)/1.5)-1)
# Slow Inactivation of INa, i iinf(V)=(1+b*exp((V+58)/2))/(1+exp((V+58)/2)) taui1(V)=3e4*bei(V)/(1+ali(V)) taui(V)=if(taui1(V)<10)then(10)else(taui1(V)) ali(V)=exp(0.45*(V+60)) bei(V)=exp(0.09*(V+60))
# Activation of IKDR nKDRinf(V)=1/(1+alnKDR(V)) taunKDR1(V)=50*benKDR(V)/(1+alnKDR(V)) taunKDR(V)=if(taunKDR1(V)<2)then(2)else(taunKDR1(V)) alnKDR(V)=exp(-0.11*(V-13)) benKDR(V)=exp(-0.08*(V-13))
# Equations for proximal version of IA activation ninfprox(V)=1/(1+alnprox(V)) taunprox1(V)=4*benprox(V)/(1+alnprox(V)) taunprox(V)=if(taunprox1(V)<0.1)then(0.1)else(taunprox1(V)) alnprox(V)=exp(-0.038*(1.5+1/(1+exp(V+40)/5))*(V-11)) benprox(V)=exp(-0.038*(0.825+1/(1+exp(V+40)/5))*(V-11))
# Equations for distal version of IA activation ninfdist(V)=1/(1+alndist(V)) taundist1(V)=2*bendist(V)/(1+alndist(V)) taundist(V)=if(taundist1(V)<0.1)then(0.1)else(taundist1(V)) alndist(V)=exp(-0.038*(1.8+1/(1+exp(V+40)/5))*(V+1)) bendist(V)=exp(-0.038*(0.7+1/(1+exp(V+40)/5))*(V+1))
# Weighted averaging of IA equations taun(V)=d_tau*taunprox(V)+(1-d_tau)*taundist(V) ninf(V)=d_inf*ninfprox(V)+(1-d_inf)*ninfdist(V)
# IA inactivation, l linf(V)=1/(1+all(V)) taul1(V)=0.26*(V+50) taul(V)=if(taul1(V)<2)then(2)else(taul1(V)) all(V)=exp(0.11*(V+56))
# Setup XPP's numerics, and plotting @ xp=V,yp=vdot,xlo=-90,xhi=30,ylo=-1000,yhi=300 @ dt=0.01,total=20 @ method=cvode,tol=1e-6,atoler=1e-5,bounds=1e4 @ jac_eps=1e-5,newt_tol=1e-5,newt_iter=10000 done
This file has been produced by sbmlutils.
Copyright © 2017 Matthias Koenig
Redistribution and use of any part of this model, with or without modification, are permitted provided that the following conditions are met:
Redistributions of this SBML file must retain the above copyright notice, this list of conditions and the following disclaimer.
Redistributions in a different form must reproduce the above copyright notice, this list of conditions and the following disclaimer in the documentation and/or other materials provided with the distribution.